Category: 7TM B
Organism: Homo sapiens
Source: HPMR, subclass

Members (47):
- ADCYAP1R1, ADGRA1, ADGRA2, ADGRA3, ADGRB1, ADGRB2, ADGRB3, ADGRD1, ADGRD2, ADGRE1, ADGRE3, ADGRE4P, ADGRF1, ADGRF2P, ADGRF3, ADGRF4, ADGRF5, ADGRG1, ADGRG2, ADGRG3, ADGRG4, ADGRG5, ADGRG6, ADGRG7, ADGRL1, ADGRL2, ADGRL3, ADGRL4, ADGRV1, CALCRL, CELSR1, CELSR2, CELSR3, CMKLR1, CRHR1, CRHR2, GCGR, GHRHR, GIPR, GLP1R, GLP2R, GPR143, PTH1R, PTH2R, SCTR, VIPR1, VIPR2